MNXR154305: Acyl-CoA: diacylglycerol acyltransferase (14:0/16:1(9Z)/16:0)

Reaction: 1,2-Diacyl-sn-glycerol(14:0/16:1(9Z)) + hexadecanoyl-CoA = Triacylglycerol (14:0/16:1(9Z)/16:0) + CoA
Not balanced or not checked.

The same reaction in each source database:
- BiGG ACOADAGAT_MYRS_HDE_PALM_c (Acyl-CoA: diacylglycerol acyltransferase (14:0/16:1(9Z)/16:0)): Coenzyme A + Triacylglycerol (14:0/16:1(9Z)/16:0) = Palmitoyl-CoA (n-C16:0CoA) + 1,2-Diacyl-sn-glycerol(14:0/16:1(9Z))
